Pathway: AMP biosynthesis via salvage pathway
Organism: Neisseria gonorrhoeae

Class: Purine metabolism

Sub-pathway: AMP from ADP
Step 1 of 1: Adenylate kinase, gene adk, UniProt P49979, EC 2.7.4.3
  AMP + ATP = 2 ADP [RHEA:12973]
  Location: Cytoplasm
  Evidence for the pathway: by sequence model
